phosphatidylinositol 4-kinase type 2
KEGG ortholog K13711
Symbol: PI4K2
EC: 2.7.1.67

[Reactions catalysed]
ATP + 1-Phosphatidyl-D-myo-inositol <=> ADP + 1-Phosphatidyl-1D-myo-inositol 4-phosphate (R03361)

[Pathways]
Inositol phosphate metabolism (map00562)
Metabolic pathways (map01100)
Phosphatidylinositol signaling system (map04070)

[Modules]
Inositol phosphate metabolism, PI=> PIP2 => Ins(1,4,5)P3 => Ins(1,3,4,5)P4 (M00130)

[Diseases]
Neurodevelopmental disorder with structural brain abnormalities (H02470)

[Functional classification]
KEGG Orthology (KO) > Brite Hierarchies > Protein families: genetic information processing > Membrane trafficking
Enzymes > 2. Transferases > 2.7  Transferring phosphorus-containing groups > 2.7.1  Phosphotransferases with an alcohol group as acceptor > 2.7.1.67  1-phosphatidylinositol 4-kinase
Membrane trafficking > Others > Actin-binding proteins > Nucleation-promoting factors (NPFs)

[Genes in model organisms]
Homo sapiens (human): PI4K2B, PI4K2A
Mus musculus (house mouse): Pi4k2b, Pi4k2a
Drosophila melanogaster (fruit fly): Pi4KIIalpha
Caenorhabditis elegans (nematode): C56A3.8, ZC8.6
Saccharomyces cerevisiae (budding yeast): LSB6
Rattus norvegicus (rat): Pi4k2a, Pi4k2b
Danio rerio (zebrafish): pi4k2a, pi4k2b
Schizosaccharomyces pombe (fission yeast): lsb6

[Cross-references]
GO: 0004430

[References]
Balla A et al. Characterization of type II phosphatidylinositol 4-kinase isoforms reveals association of the enzymes with endosomal vesicular compartments. J Biol Chem 277:20041-50 (2002) doi:10.1074/jbc.M111807200
